Text mining of the figure suggests these Mus musculus genes: Cul3, Smad2, Smad3, Smad4, Atf3, 106821731

Caption: Panel A, basal condition: HSCs express high levels of both Nrf2 and its target genes (e.g. Nqo1), thereby controlling reactive oxygen species (ROS) level. Nrf2 also inhibits Smad pathway by binding directly to Smad protein or through the action of phosphatases []. In these conditions, the TGF-β1/Smad pathway has a low activity, resulting in low level of αSMA, collagens and TGF-β1. Thus, HSC cells exhibit a quiescent phenotype. Panel B, Nrf2 knockdown: we have found out that Nrf2 knockdown, with a consequent decrease of its target genes, induces stellate cells activation. Decrease in Nrf2 was in fact associated with an increase in the levels of Extracellular matrix (ECM) components as well as αSMA and TGF-β1. TGF-β1 further induces the expression of ATF3, which acts as functional repressor of Nrf2. We found out that this siNrf2-induced stellate cell activation may be regulated by the Smad inhibitors SB-431542 hydrate (SB43) and SB-525334 (SB52), confirming the role of Nrf2 in relation to the Smad pathway.
Paper: Nrf2 protects stellate cells from Smad-dependent cell activation. Vincenzo Prestigiacomo, et al. PLoS One. 2018;13(7):e0201044. PMC6054401, F7
Pathway figure: Nrf2 protects stellate cells from Smad-dependent cell activation
